Regulon: GlcC regulon
Organism: Pseudomonas putida KT2440
Source: RegPrecise 3
Regulator type: Transcription factor
Regulation mode: activator (repressor)
Size: 5 genes in 2 operons
Method: comparative genomics reconstruction; positions are relative to the first gene's start codon
Biological process: Glycolate utilization
Effector: Glycolate
Regulator family: GntR/Others
Regulator locus tag: PP3744
Regulog: GlcC - Pseudomonadaceae

Regulated operons:
Operon glcC
  Sites: GACTGGTCCTACCAGTT at -77 (score 6.1); AAGTGGTCCTACCAGCA at -2 (score 5.8)
  glcC (PP3744): Glycolate utilization operon transcriptional activator GlcC
Operon glcD-glcE-glcF-glcG
  Sites: TGCTGGTAGGACCACTT at -182 (score 4.2); AACTGGTAGGACCAGTC at -107 (score 5.1)
  glcD (PP3745): Glycolate dehydrogenase (EC 1.1.99.14), subunit GlcD
  glcE (PP3746): Glycolate dehydrogenase (EC 1.1.99.14), FAD-binding subunit GlcE
  glcF (PP3747): Glycolate dehydrogenase (EC 1.1.99.14), iron-sulfur subunit GlcF
  glcG (PP3748): Hypothetical protein GlcG in glycolate utilization operon
